Organism: Homo sapiens
EC: 3.6.4.-
Specific function: Component of the histone deacetylase NuRD complex which participates in the remodeling of chromatin by deacetylating histones.

Pathways:
Viral carcinogenesis (map05203)

Associated metabolites:
Adenosine triphosphate; Water; ADP; Phosphate

Gene Ontology:
Biological process: chromatin modification; regulation of transcription from RNA polymerase II promoter; transcription, DNA-dependent
Cellular component: centrosome; NuRD complex; cytoplasm
Molecular function: zinc ion binding; ATP binding; metal ion binding; DNA binding; ATP-dependent DNA helicase activity

Protein: Chromodomain-helicase-DNA-binding protein 4 (gene CHD4, UniProt Q14839, HMDBP11641, locus 12p13); also called CHD-4, ATP-dependent helicase CHD4, Mi-2 autoantigen 218 kDa protein, Mi2-beta